A lipid-related gene of Drosophila melanogaster (LIPID MAPS Proteome Database).

KEGG pathways: Inositol phosphate metabolism; Metabolic pathways; Phosphatidylinositol signaling system
Reactome pathways: Inositol phosphate metabolism; Metabolism; Metabolism of lipids and lipoproteins; Phospholipid metabolism; PI Metabolism; Synthesis of IP2, IP, and Ins in the cytosol; Synthesis of IP3 and IP4 in the cytosol; Synthesis of PIPs at the plasma membrane
GO function: inositol-1,3,4,5-tetrakisphosphate 5-phosphatase activity (IEA); inositol-1,4,5-trisphosphate 5-phosphatase activity (IEA); inositol-polyphosphate 5-phosphatase activity (IDA); inositol trisphosphate phosphatase activity (NAS); nucleotide binding (IEA); phosphatidylinositol-4,5-bisphosphate 5-phosphatase activity (IEA)
GO process: dephosphorylation (NAS); maintenance of presynaptic active zone structure (IMP); neurotransmitter secretion (NAS); phosphatidylinositol dephosphorylation (IEA); regulation of synapse structure and activity (IMP); synaptic vesicle endocytosis (IMP)
GO component: terminal bouton (IDA); vesicle membrane (IDA)
Domains: Domain of unknown function DUF1866; Endonuclease/exonuclease/phosphatase; Inositol polyphosphate-related phosphatase; Nucleotide-binding alpha-beta plait domain; SAC domain

Name of this entry: Synj, Synaptojanin (Drosophila melanogaster).